Organism: Crotalus durissus terrificus
Assembly: Heterotetramer

Components:
- Phospholipase A2 crotoxin basic subunit CBd (Fragment), UniProt C0HM14, 1 copy
- calcium(2+) (CHEBI:29108), 1 copy
- Phospholipase A2 homolog crotoxin acid subunit CA, UniProt P08878-PRO_0000022858, 1 copy
- Phospholipase A2 homolog crotoxin acid subunit CA, UniProt P08878-PRO_0000420453, 1 copy
- Phospholipase A2 homolog crotoxin acid subunit CA, UniProt P08878-PRO_0000420454, 1 copy

Evidence: biological system reconstruction evidence based on paralogy evidence used in manual assertion (ECO:0005546)
References: PMID 20109480, PMID 21787789, PMID 8513799

Complex: Crotoxin complex, aCA3-bCA1-CBd variant
Complex Portal accession: CPX-7364

Class I, beta-neurotoxin, composed of an acidic, non-toxic and non-enzymatic subunit (CA), and a basic, weakly toxic, phospholipase A2 protein (CB). The neurotoxin causes paralysis by both pre- and postsynaptic blocking of acetylcholine signalling. The CA subunit increases the lethal potency of the uncomplexed CB subunit by enabling the toxin to reach the specific protein crotoxin receptor at the neuromuscular junction.

Properties: Class I complex variants, composed of CBb, CBc, CBd with any of the CA isoforms, contain very stable complexes (half-life 10-20 min, Kd = 4.5 nM) of high toxicity and low PLA2 activity. The noncovalent complex is stabilized by numerous hydrophobic contacts, seven intermolecular polar contacts and a chloride binding site. Both the alpha- and beta-chain of CA2 contribute to the buried surface interface with the CB subunit.

Gene Ontology: phospholipase A2 activity (GO:0004623); extracellular region (GO:0005576); toxin activity (GO:0090729)